MAPK9
Organism: Homo sapiens

Complexes listed under this subunit:
MAPK9 x2 [PDB; PDB:3npc, PDB:3e7o, PDB:7cml]